Possible Homo sapiens genes, matched automatically to the figure's text: LRP5, FRAT1, CTNNB1, APC, CCND1, TBP

Caption: An overview of the canonical Wnt pathway [[]].
Paper: The role of Wnt signaling pathway in carcinogenesis and implications for anticancer therapeutics. Asfandyar Sheikh, et al. Hered Cancer Clin Pract. 2014;12(1):13-13. PMC4014746, F1
Pathway figure: Canonical Wnt pathway [[]]
